Pathway: protein lipoylation via endogenous pathway
Organism: Cryptococcus deneoformans (strain JEC21 / ATCC MYA-565) (Cryptococcus neoformans var. neoformans serotype D)

Class: Protein modification

Sub-pathway: protein N(6)-(lipoyl)lysine from octanoyl-[acyl-carrier-protein]
Step 2 of 2: Lipoyl synthase, mitochondrial, gene CNL04340, UniProt P0CO58, EC 2.8.1.8
  [[Fe-S] cluster scaffold protein carrying a second [4Fe-4S](2+) cluster] + N(6)-octanoyl-L-lysyl-[protein] + 2 oxidized [2Fe-2S]-[ferredoxin] + 2 S-adenosyl-L-methionine + 4 H(+) = [[Fe-S] cluster scaffold protein] + N(6)-[(R)-dihydrolipoyl]-L-lysyl-[protein] + 4 Fe(3+) + 2 hydrogen sulfide + 2 5'-deoxyadenosine + 2 L-methionine + 2 reduced [2Fe-2S]-[ferredoxin] [RHEA:16585]
  Cofactors: [4Fe-4S] cluster
  Location: Mitochondrion
  Function: Catalyzes the radical-mediated insertion of two sulfur atoms into the C-6 and C-8 positions of the octanoyl moiety bound to the lipoyl domains of lipoate-dependent enzymes, thereby converting the octanoylated domains into lipoylated derivatives.
  Evidence for the pathway: by sequence model
